RHEA:39031: diglucosyl diacylglycerol synthase (1,6-linking)

Enzyme classification: EC 2.4.1.315, diglucosyl diacylglycerol synthase (1,6-linking)
Equation: a 1,2-diacyl-3-O-(beta-D-glucopyranosyl)-sn-glycerol + UDP-alpha-D-glucose = a 1,2-diacyl-3-O-(beta-D-Glc-(1->6)-beta-D-Glc)-sn-glycerol + UDP + H(+)
Left side:
- a 1,2-diacyl-3-O-(beta-D-glucopyranosyl)-sn-glycerol [3-β-D-glucosyl-1,2-diacyl-sn-glycerol]: CHEBI:75799; formula C11H16O10R2, charge 0; SMILES *C(=O)OC[C@H](CO[C@@H]1O[C@H](CO)[C@@H](O)[C@H](O)[C@H]1O)OC(*)=O
- UDP-alpha-D-glucose [UDP-α-D-glucose(2−)]: CHEBI:58885; formula C15H22N2O17P2, charge -2; SMILES O=c1ccn([C@@H]2O[C@H](COP(=O)([O-])OP(=O)([O-])O[C@H]3O[C@H](CO)[C@@H](O)[C@H](O)[C@H]3O)[C@@H](O)[C@H]2O)c(=O)[nH]1
Right side:
- a 1,2-diacyl-3-O-(beta-D-Glc-(1->6)-beta-D-Glc)-sn-glycerol [1,2-diacyl-3-O-(β-D-Glc-(1→6)-β-D-Glc)-sn-glycerol]: CHEBI:76264; formula C17H26O15R2, charge 0; SMILES *C(=O)OC[C@H](CO[C@@H]1O[C@H](CO[C@@H]2O[C@H](CO)[C@@H](O)[C@H](O)[C@H]2O)[C@@H](O)[C@H](O)[C@H]1O)OC(*)=O
- UDP [UDP(3−)]: CHEBI:58223; formula C9H11N2O12P2, charge -3; SMILES O=c1ccn([C@@H]2O[C@H](COP(=O)([O-])OP(=O)([O-])[O-])[C@@H](O)[C@H]2O)c(=O)[nH]1
- H(+) [hydron]: CHEBI:15378; formula H, charge 1; SMILES [H+]
Reaction SMILES (left to right): *C(=O)OC[C@H](CO[C@@H]1O[C@H](CO)[C@@H](O)[C@H](O)[C@H]1O)OC(*)=O.O=C1C=CN([C@@H]2O[C@H](COP(=O)([O-])OP(=O)([O-])O[C@H]3O[C@H](CO)[C@@H](O)[C@H](O)[C@H]3O)[C@@H](O)[C@H]2O)C(=O)N1>>*C(=O)OC[C@H](CO[C@@H]1O[C@H](CO[C@@H]2O[C@H](CO)[C@@H](O)[C@H](O)[C@H]2O)[C@@H](O)[C@H](O)[C@H]1O)OC(*)=O.O=C1C=CN([C@@H]2O[C@H](COP(=O)([O-])OP(=O)([O-])[O-])[C@@H](O)[C@H]2O)C(=O)N1.[H+]
Status: approved, chemically balanced.
Cross-references: KEGG R04377; MetaCyc RXN-15117

Enzymes curated in Swiss-Prot (39 proteins, 39 organisms):
- Bacillus subtilis (strain 168): ugtP, Processive diacylglycerol beta-glucosyltransferase (P54166; experimental; PMID:9720862)
- Mycoplasmoides genitalium (strain ATCC 33530 / DSM 19775 / NCTC 10195 / G37) (Mycoplasma genitalium): MG335.2, Processive diacylglycerol beta-glycosyltransferase (Q9ZB73; experimental; PMID:21835921)
- Staphylococcus aureus (strain COL): ugtP, Processive diacylglycerol beta-glucosyltransferase (Q5HH69; experimental; PMID:10848996)
- Staphylococcus aureus (strain NCTC 8325 / PS 47): ugtP, Processive diacylglycerol beta-glucosyltransferase (Q2FZP7; experimental; PMID:11344159)
- Bacillus anthracis: ugtP, Processive diacylglycerol beta-glucosyltransferase (Q81YW9)
- Bacillus anthracis (strain A0248): ugtP, Processive diacylglycerol beta-glucosyltransferase (C3PCX2)
- Bacillus anthracis (strain CDC 684 / NRRL 3495): ugtP, Processive diacylglycerol beta-glucosyltransferase (C3LHC1)
- Bacillus cereus (strain 03BB102): ugtP, Processive diacylglycerol beta-glucosyltransferase (C1EWE6)
- Bacillus cereus (strain AH187): ugtP, Processive diacylglycerol beta-glucosyltransferase (B7HU46)
- Bacillus cereus (strain AH820): ugtP, Processive diacylglycerol beta-glucosyltransferase (B7JNE4)
- Bacillus cereus (strain ATCC 10987 / NRS 248): ugtP, Processive diacylglycerol beta-glucosyltransferase (Q73DZ5)
- Bacillus cereus (strain ATCC 14579 / DSM 31 / CCUG 7414 / JCM 2152 / NBRC 15305 / NCIMB 9373 / NCTC 2599 / NRRL B-3711): ugtP, Processive diacylglycerol beta-glucosyltransferase (Q81IA1)
- Bacillus cereus (strain B4264): ugtP, Processive diacylglycerol beta-glucosyltransferase (B7H9Q4)
- Bacillus cereus (strain G9842): ugtP, Processive diacylglycerol beta-glucosyltransferase (B7IW03)
- Bacillus cereus (strain Q1): ugtP, Processive diacylglycerol beta-glucosyltransferase (B9J2U2)
- Bacillus cereus (strain ZK / E33L): ugtP, Processive diacylglycerol beta-glucosyltransferase (Q63GD0)
- Bacillus cytotoxicus (strain DSM 22905 / CIP 110041 / 391-98 / NVH 391-98): ugtP, Processive diacylglycerol beta-glucosyltransferase (A7GKY0)
- Bacillus licheniformis (strain ATCC 14580 / DSM 13 / JCM 2505 / CCUG 7422 / NBRC 12200 / NCIMB 9375 / NCTC 10341 / NRRL NRS-1264 / Gibson 46): ugtP, Processive diacylglycerol beta-glucosyltransferase (Q65IA4)
- Bacillus mycoides (strain KBAB4) (Bacillus weihenstephanensis): ugtP, Processive diacylglycerol beta-glucosyltransferase (A9VSQ8)
- Bacillus pumilus (strain SAFR-032): ugtP, Processive diacylglycerol beta-glucosyltransferase (A8FED1)
- Bacillus thuringiensis (strain Al Hakam): ugtP, Processive diacylglycerol beta-glucosyltransferase (A0R9F0)
- Bacillus thuringiensis subsp. konkukian (strain 97-27): ugtP, Processive diacylglycerol beta-glucosyltransferase (Q6HNU4)
- Staphylococcus aureus (strain JH1): ugtP, Processive diacylglycerol beta-glucosyltransferase (A6U0C2)
- Staphylococcus aureus (strain JH9): ugtP, Processive diacylglycerol beta-glucosyltransferase (A5IRJ3)
- Staphylococcus aureus (strain MRSA252): ugtP, Processive diacylglycerol beta-glucosyltransferase (Q6GI67)
- Staphylococcus aureus (strain MSSA476): ugtP, Processive diacylglycerol beta-glucosyltransferase (Q6GAR0)
- Staphylococcus aureus (strain MW2): ugtP, Processive diacylglycerol beta-glucosyltransferase (Q8NXC3)
- Staphylococcus aureus (strain Mu3 / ATCC 700698): ugtP, Processive diacylglycerol beta-glucosyltransferase (A7X0P5)
- Staphylococcus aureus (strain Mu50 / ATCC 700699): ugtP, Processive diacylglycerol beta-glucosyltransferase (Q99V75)
- Staphylococcus aureus (strain N315): ugtP, Processive diacylglycerol beta-glucosyltransferase (Q7A6D2)
- Staphylococcus aureus (strain Newman): ugtP, Processive diacylglycerol beta-glucosyltransferase (A6QFM7)
- Staphylococcus aureus (strain USA300 / TCH1516): ugtP, Processive diacylglycerol beta-glucosyltransferase (A8Z0C1)
- Staphylococcus aureus (strain USA300): ugtP, Processive diacylglycerol beta-glucosyltransferase (Q2FI60)
- Staphylococcus aureus (strain bovine RF122 / ET3-1): ugtP, Processive diacylglycerol beta-glucosyltransferase (Q2YWW6)
- Staphylococcus carnosus (strain TM300): ugtP, Processive diacylglycerol beta-glucosyltransferase (B9DQ98)
- Staphylococcus epidermidis (strain ATCC 12228 / FDA PCI 1200): ugtP, Processive diacylglycerol beta-glucosyltransferase (Q8CPR3)
- Staphylococcus epidermidis (strain ATCC 35984 / DSM 28319 / BCRC 17069 / CCUG 31568 / BM 3577 / RP62A): ugtP, Processive diacylglycerol beta-glucosyltransferase (Q5HQE7)
- Staphylococcus haemolyticus (strain JCSC1435): ugtP, Processive diacylglycerol beta-glucosyltransferase (Q4L524)
- Staphylococcus saprophyticus subsp. saprophyticus (strain ATCC 15305 / DSM 20229 / NCIMB 8711 / NCTC 7292 / S-41): ugtP, Processive diacylglycerol beta-glucosyltransferase (Q49WE6)

Literature: PMID:10848996, PMID:9720862, PMID:21835921
